microRNA: hsa-miR-544b
Species: Mus musculus
Database: miRTarBase
Content: experimentally tested microRNA to target interactions; genes are those of the organism named

Weak evidence from HITS-CLIP聽, PMID 24038734 (8):
Acbd7 Aldoa Mill2 Serping1 Socs6 Tmem127 Tnfrsf10b Vsig2
